# All-trans-retinol 13,14-reductase (RETSAT, UniProt Q6NUM9)

Organism: Homo sapiens
Cofactors: NAD
EC: 1.3.99.23

## Function
Retinol saturase carrying out the saturation of the 13-14 double bond of all-trans-retinol to produce all-trans-13,14-dihydroretinol. Has activity toward all-trans-retinol as substrate. Does not use all-trans-retinoic acid nor 9-cis, 11-cis or 13-cis-retinol isomers as substrates. May play a role in the metabolism of vitamin A (By similarity).

## Reactions catalysed
Vitamin A + Reduced acceptor => All-trans-13,14-dihydroretinol + Acceptor